An enzyme class
Reactions measured:
- NADP+ + 2-Dehydro-L-idonate <-> H+ + NADPH + 2,5-Didehydro-D-gluconate

EC 1.1.1.346, 2,5-didehydrogluconate reductase (2-dehydro-L-gulonate-forming) (SABIO-RK enzyme)
Other names: 2-dehydro-D-gluconate:NADP+ 2-oxidoreductase (2-dehydro-L-gulonate-forming); 2,5-diketo-D-gluconate-reductase (ambiguous); YqhE reductase
Class: Oxidoreductases > Acting on the CH-OH group of donors > With NAD(+) or NADP(+) as acceptor